MTRNR2L3 (MT-RNR2-like 3)
Signalling relations curated in SPIKE. Organism: Homo sapiens.

Member of: Humanin (family)